An enzyme

The enzyme described above: Deleted entry
EC 1.1.1.139
Class: Oxidoreductases > Acting on the CH-OH group of donors > With NAD+ or NADP+ as acceptor

[Comment]
  Deleted entry: polyol dehydrogenase (NADP+). Now included with EC 1.1.1.21 aldehyde reductase

[History]
  EC 1.1.1.139 created 1972, deleted 1978
